Acetyl-CoA biosynthesis in Geobacillus sp. (strain WCH70)

Class: Metabolic intermediate biosynthesis

Sub-pathway: acetyl-CoA from acetate
Step 1 of 2: Acetate kinase, gene ackA (GWCH70_2708), UniProt C5D683, EC 2.7.2.1
  acetate + ATP = acetyl phosphate + ADP [RHEA:11352]
  Cofactors: Mg(2+), Mn(2+)
  Location: Cytoplasm
  Evidence for the pathway: by sequence model
